Automatic matches of the figure's words to Homo sapiens gene names (unchecked): WDR55, RPL29, RPL19, RPL28, RPL35, SMARCA2, RPL34, RPS10, PCBP2, RPS5

Caption: Functional network altered by NOX5-β overexpression in hCMEC/D3 cells related with cell proliferation and apoptosis (inferred from Ingenuity® software). The network contains Cyclins signaling proliferative pathway, including ribosome proteins downregulation. Proteins are represented in different subdivisions of the scheme according to their cellular location (nucleus, cytoplasm, plasma membrane, extracellular space, or other). Green: indicates decreased expression measurement. Red: indicates increased expression measurement. Blue lines: predicted inhibition. Orange lines: predicted activation. Grey/White lines: non-predicted effect. Yellow lines: findings inconsistent with the estate of downstream molecule. Color intensity directly associates with statistical confidence for orange and blue objects. Potential master regulators identified: E2f and Hsp70 (activated) and ribonucleotide reductase (Rnr) (inhibited).
Paper: NADPH Oxidase 5 (NOX5) Overexpression Promotes Endothelial Dysfunction via Cell Apoptosis, Migration, and Metabolic Alterations in Human Brain Microvascular Endothelial Cells (hCMEC/D3). Javier Marqués, et al. Antioxidants (Basel). 2022 Nov;11(11):2147. PMC9686921, F6
Pathway figure: NADPH Oxidase 5 (NOX5) Overexpression Promotes Endothelial Dysfunction via Cell Apoptosis, Migration, and Metabolic Alterations in Human Brain Microvascular Endothelial Cells (hCMEC/D3)
